lipoate biosynthesis and incorporation (yeast) (MetaCyc pathway)

8 reactions in ModelSEED biochemistry, ordered through shared intermediates.

1. Octanoyl-ACP + Gcv-H <=> H+ + ACP + Octanoylated-Gcv-H
  octanoyl:GcvH transferase, rxn23336; EC 2.3.1.181
2. 2 S-Adenosyl-L-methionine + Octanoylated-Gcv-H + 2 Reduced-2Fe-2S-Ferredoxins + 2 Sulfurated-Sulfur-Acceptors <=> 2 L-Methionine + 2 H+ + 2 5'-Deoxyadenosine + 2 Oxidized-2Fe-2S-Ferredoxins + PROTEIN-LIPOYLLYSINE + 2 Unsulfurated-Sulfur-Acceptors
  unnamed reaction, rxn41513; EC 2.8.1.8
3. Octanoyl-ACP + Gcv-H <=> H+ + ACP
  octanoyl:GcvH transferase, rxn46633
4. CoA + Octanoyl-ACP <=> Octanoyl-CoA + ACP
  octanoyl-ACP:CoA transferase, rxn47880
5. Octanoyl-CoA + 2-oxoglutarate-dehydrogenase-E2-lipoyl-c <=> CoA + H+ + a-2-oxoglutarate-dehydrogenase-E2-protei
  unnamed reaction, rxn40983
6. 2 S-Adenosyl-L-methionine + 2 Reduced-2Fe-2S-Ferredoxins + 2 Sulfurated-Sulfur-Acceptors + a-2-oxoglutarate-dehydrogenase-E2-protei <=> 2 L-Methionine + 2 H+ + 2 5'-Deoxyadenosine + 2 Oxidized-2Fe-2S-Ferredoxins + Oxo-glutarate-dehydrogenase-lipoyl + 2 Unsulfurated-Sulfur-Acceptors
  unnamed reaction, rxn43697
7. 2 S-Adenosyl-L-methionine + 2 Reduced-2Fe-2S-Ferredoxins + 2 Sulfurated-Sulfur-Acceptors + a-pyruvate-dehydrogenase-E2-protein-Nsup <=> 2 L-Methionine + 2 H+ + 2 5'-Deoxyadenosine + 2 Oxidized-2Fe-2S-Ferredoxins + Pyruvate-dehydrogenase-lipoate + 2 Unsulfurated-Sulfur-Acceptors
  unnamed reaction, rxn42726
8. Octanoyl-CoA + pyruvate-dehydrogenase-E2-lipoyl-carrier <=> CoA + H+ + a-pyruvate-dehydrogenase-E2-protein-Nsup
  unnamed reaction, rxn48124

Classes: Lipoate Biosynthesis; Cofactor, Prosthetic Group, Electron Carrier, and Vitamin Biosynthesis